# ITGA5-ITGB4 complex

Organism: Homo sapiens

## Subunits
Integrin alpha-5 (ITGA5, UniProt P08648). Integrin alpha-5/beta-1 is a receptor for fibronectin and fibrinogen. It recognizes the sequence R-G-D in its ligands. In case of HIV-1 infection, the interaction with extracellular viral Tat protein seems to enhance angiogenesis in Kaposi's sarcoma lesions.
Integrin beta-1 (ITGB1, UniProt P05556)